Mitochondrial physiology
Mitochondrial Dysfunction Pathway Networks and Mitochondrial Dynamics in the Pathogenesis of Pituitary Adenomas. Na Li, et al. Front Endocrinol (Lausanne). 2019;10:690. PMC6794370, F2

Mitochondrial physiology. Acetyl-CoA enters the mitochondrion via pyruvate or fatty acids. Pyruvate is imported through the mitochondrial inner membrane by the pyruvate dehydrogenase complex (PDC), and is oxidatively decarboxylated to produce acetyl-CoA. Fatty acids form acyl-CoA in the cytosol, and are transported into mitochondrion through carnitine (CAT) for β-oxidation. Acyl-CoA enters the citric acid cycle, and generates NADH and FADH2 (co-enzymes used in the electron transport chain) to produce ATP.

Text mining of the figure suggests these Homo sapiens genes: PDC, CAT, MT-CYB, FES
Text mining of the figure suggests these Mus musculus genes: Pdc, Cat, mt-Cytb, Fes
